ZNF827
Organism: Homo sapiens
Identifier: Q17R98
Protein name: Zinc finger protein 827

Regulation collected from pathway and interaction resources:
- MYC (Myc proto-oncogene protein) inhibits ZNF827 [SPIKE; PMID 17093053]
- AR (Androgen receptor) regulates transcription of ZNF827 [HTRIdb; PMID 20610535]
- FOXP3 (Forkhead box protein P3) regulates transcription of ZNF827 [HTRIdb; PMID 20554955]

Intercellular roles and location: intracellular